Lipid-A-4prime-2-aminoethyl-PP (cpd36158) in ModelSEED biochemistry

formula C96H181N3O28P3, charge -3; SMILES CCCCCCCCCCCCCC(=O)O[C@H](CCCCCCCCCCC)CC(=O)O[C@@H]1[C@@H](NC(=O)C[C@@H](CCCCCCCCCCC)OC(=O)CCCCCCCCCCC)[C@H](OC[C@H]2O[C@H](OP(=O)([O-])[O-])[C@H](NC(=O)C[C@H](O)CCCCCCCCCCC)[C@@H](OC(=O)C[C@H](O)CCCCCCCCCCC)[C@@H]2O)O[C@H](CO)[C@H]1OP(=O)([O-])OP(=O)([O-])OCC[NH3+]; InChIKey GDGXJLFOMOVLDI-MCJXJNKNSA-K

Synonyms: lipid A 4'-(2-aminoethyl diphosphate) (E. coli)

MetaCyc Lipid-A-4prime-2-aminoethyl-PP; ChEBI 87097

Formed in:
- H+ + Diphosphoryl hexaacyl lipid A + L-1-PHOSPHATIDYL-ETHANOLAMINE <=> 1,2-Diacyl-sn-glycerol + Lipid-A-4prime-2-aminoethyl-PP (rxn46910)
- H+ + Diphosphoryl hexaacyl lipid A + a 1,2-diacyl-sn-glycero-3-phosphoethanolamine <=> Lipid-A-4prime-2-aminoethyl-PP + a 1,2-diacyl-sn-glycerol (rxn52367)